tRNA-uridine³⁴ modifications (eukaryotic cytoplasm)

Organism: Arabidopsis thaliana
Source: AraCyc PMN 17

Identifier: PWY-7888
Pathway class: Nucleic Acid Processing

Reactions in order:
1. L-cysteine + an [L-cysteine desulfurase]-L-cysteine => L-alanine + an [L-cysteine desulfurase]-S-sulfanyl-L-cysteine (EC 2.8.1.7; RXN0-308)
   enzyme: cysteine desulfurase, encoded by NFS1 (AT5G65720); evidence: PMID 11158531, 16437155, 17372218. Note: The presence of a mitochondrial form of cysteine desulfurase (AtNFS1) has been demonstrated in Arabidopsis thaliana. This result has been discussed as a proof for the existence of a conserved Fe/S-cluster biosynthesis in mitochondria which is probably linked to intracellular iron homeostasis [PMID 11158531]. Proteins involved in the sulfur (SUF) protein-mediated Fe-S cluster biogenesis such as AtSufE have been shown to induce both the mitochondrial (this gene) and the plastidic form of cysteine desulfursase [PMID 16437155]. Silencing of the plastidic cysteine desulfurase did not influence the mitochondrial form indicating that mitochondria and chloroplast have separate, crucial cysteine desulfurases and Fe-S cluster assembly mechanisms [PMID 17372218].
2. an [L-cysteine desulfurase]-S-sulfanyl-L-cysteine + a [3-mercaptopyruvate sulfurtransferase]-L-cysteine => an [L-cysteine desulfurase]-L-cysteine + a [3-mercaptopyruvate sulfurtransferase]-S-sulfanyl-L-cysteine (EC 2.8.1; RXN-18705)
   no enzyme is linked to this step in the database
3. a [3-mercaptopyruvate sulfurtransferase]-S-sulfanyl-L-cysteine + a [MOCS3 protein]-L-cysteine => a [3-mercaptopyruvate sulfurtransferase]-L-cysteine + a [MOCS3]-S-sulfanylcysteine (EC 2.8.1; RXN-18704)
   no enzyme is linked to this step in the database
4. a uridine34 in tRNA + acetyl-CoA + S-adenosyl-L-methionine + H2O => a carboxymethyluridine34 in tRNA + coenzyme A + L-methionine + 5'-deoxyadenosine + 2 H+ (EC 2.3.1.311; RXN-23599)
   enzyme: tRNA carboxymethyluridine synthase, encoded by AT5G50320
5. S-adenosyl-L-methionine + a carboxymethyluridine34 in tRNA => a 5-(2-methoxy-2-oxoethyl)uridine34 in tRNA + S-adenosyl-L-homocysteine (EC 2.1.1.229; RXN-12461)
   no enzyme is linked to this step in the database
6. a 5-(2-methoxy-2-oxoethyl)uridine34 in tRNA + a thiocarboxylated-[ubiquitin-related modifier 1] + ATP + H2O => a 5-(2-methoxy-2-oxoethyl)2-thiouridine34 in tRNA + a ubiquitin-related modifier 1 + AMP + pyrophosphate + 2 H+ (EC 2.8.1; RXN-18699)
   enzyme: enzyme, encoded by AT4G35910
7. a ubiquitin-related modifier 1 + ATP + H+ => a carboxy-adenylated-[ubiquitin-related modifier 1] + pyrophosphate (EC 2.7.7; RXN-18700)
   no enzyme is linked to this step in the database
8. a carboxy-adenylated-[ubiquitin-related modifier 1] + a [MOCS3]-S-sulfanylcysteine + a reduced electron acceptor => a thiocarboxylated-[ubiquitin-related modifier 1] + a [MOCS3 protein]-L-cysteine + AMP + an oxidized electron acceptor + H+ (EC 2.8.1; RXN-18701)
   no enzyme is linked to this step in the database

Genes (3): NFS1, ELO3, AT4G35910
